Regulon: SahR regulon
Organism: Pelobacter propionicus DSM 2379
Source: RegPrecise 3
Regulator type: Transcription factor
Regulation mode: repressor
Size: 3 genes in 1 operons
Method: comparative genomics reconstruction; positions are relative to the first gene's start codon
Biological process: Methionine metabolism
Effector: S-adenosylhomocysteine
Regulator family: ArsR
Regulator locus tag: Ppro_0039
Regulog: SahR - Desulfuromonadales

Regulated operons:
- sahR-Ppro_0040-ahcY. Site: ATATCAAGAATACTTGATGT at -48 (score 5.6). Genes: sahR (Ppro_0039): Transcriptional regulator of methionine metabolism, ArsR family; Ppro_0040: tRNA (5-methoxyuridine) 34 synthase; ahcY (Ppro_0041): Adenosylhomocysteinase (EC 3.3.1.1).
